# Lectin (UniProt P86922, HMDBP13323)

Organism: Ganoderma lucidum
Specific function: Has metal-independent hemagglutinating activity against erythrocytes from human, sheep, goat, rat, rabbit and chicken. Hemagglutinating activity is inhibited by glycoproteins fetuin, asialo-fetuin, fibrinogen, asialo-fibrinogen, thyroglobulin, bovine (BSM) as well as porcine submaxillary mucin and asialo-BSM but not by sugars alpha-L-fucose, D-glucose, D-galactose, D-glucosamine, D-galactosamine, lactose, D-melibiose, D/L-mannose, D-mannosamine, D-raffinose, L-rhamnose, xylose, glacaturonic acid or N-acetylglucosamine. Has antifungal activity against F.oxysporum (MIC=20 ug/ml), P.chrysogenum (MIC=35 ug/ml), A.niger (MIC=50 ug/ml), C.musae (MIC=60 ug/ml), B.cinerea (MIC=65 ug/ml), T.rubrum (MIC=65 ug/ml), T.tonsurans (MIC=20 ug/ml), T.interdigitale (MIC=20 ug/ml), E.floccosum (MIC=15 ug/ml) and M.canis (MIC=70 ug/ml).

## Gene Ontology
Biological process: defense response to fungus; killing of cells of other organism; positive regulation of erythrocyte aggregation
Molecular function: carbohydrate binding

## References
PMID 21728991